D-alanine biosynthesis in Aromatoleum aromaticum (strain DSM 19018 / LMG 30748 / EbN1) (Azoarcus sp. (strain EbN1))

Class: Amino-acid biosynthesis

Sub-pathway: D-alanine from L-alanine
Step 1 of 1: Alanine racemase, gene alr (AZOSEA19890), UniProt Q5P3K0, EC 5.1.1.1
  L-alanine = D-alanine [RHEA:20249]
  Cofactors: pyridoxal 5'-phosphate
  Function: Catalyzes the interconversion of L-alanine and D-alanine. May also act on other amino acids.
  Evidence for the pathway: by sequence model
